MNXR186305: reaction in the MetaNetX namespace

Reaction: (2-Glc-Rib-ol)n-Rib-ol-P-Gro-P-ManNAc-GlcNAc-PP-undecaprenol (MNXM163615) + 1-Phosphatidyl-2-O-D-Ala-Glycerol (MNXM744209) = polyisoprenyl-wall teichoic acid (B. subtilis W23) (MNXM165077) + L-1-PHOSPHATIDYL-GLYCEROL (MNXM730280)
Not balanced or not checked.
Compounds:
- (2-Glc-Rib-ol)n-Rib-ol-P-Gro-P-ManNAc-GlcNAc-PP-undecaprenol (MNXM163615; metacycM:CPD-19309), C85H141N2O33P4*, charge -4, SMILES [*]C[C@H](O)[C@H](O)[C@@H](COP(=O)([O-])OC[C@@H](O)COP(=O)([O-])O[C@H]1[C@H](O)[C@H](NC(C)=O)[C@H](OC2[C@@H](CO)O[C@H](OP(=O)([O-])OP(=O)([O-])OC/C=C(/C)CC/C=C(/C)CC/C=C(/C)CC/C=C(/C)CC/C=C(/C)CC/C=C(/C)CC/C=C(/C)CC/C=C(/C)CC/C=C(\C)CC/C=C(\C)CCC=C(C)C)[C@H](NC(C)=O)[C@H]2O)O[C@@H]1CO)O[C@@H]1O[C@H](CO)[C@@H](O)[C@H](O)[C@H]1O
- 1-Phosphatidyl-2-O-D-Ala-Glycerol (MNXM744209; seedM:cpd36304), C11H18NO11P*2, charge 0, SMILES [*]C(=O)OC[C@H](COP(=O)([O-])OC[C@H](CO)OC(=O)[C@@H](C)[NH3+])OC([*])=O
- polyisoprenyl-wall teichoic acid (B. subtilis W23) (MNXM165077; metacycM:CPD-19310), C88H147N3O34P4*, charge -3, SMILES [*]C[C@H](OC(=O)[C@@H](C)[NH3+])[C@H](O)[C@@H](COP(=O)([O-])OC[C@@H](O)COP(=O)([O-])O[C@H]1[C@H](O)[C@H](NC(C)=O)[C@H](OC2[C@@H](CO)O[C@H](OP(=O)([O-])OP(=O)([O-])OC/C=C(/C)CC/C=C(/C)CC/C=C(/C)CC/C=C(/C)CC/C=C(/C)CC/C=C(/C)CC/C=C(/C)CC/C=C(/C)CC/C=C(\C)CC/C=C(\C)CCC=C(C)C)[C@H](NC(C)=O)[C@H]2O)O[C@@H]1CO)O[C@@H]1O[C@H](CO)[C@@H](O)[C@H](O)[C@H]1O
- L-1-PHOSPHATIDYL-GLYCEROL (MNXM730280; seedM:cpd27340), C8H12O10P*2, charge -1, SMILES [*]C(=O)OC[C@H](COP(=O)([O-])OC[C@@H](O)CO)OC([*])=O

The same reaction in each source database:
- ModelSEED rxn45447: 1-Phosphatidyl-2-O-D-Ala-Glycerol + CPD-19309 = L-1-PHOSPHATIDYL-GLYCEROL + CPD-19310
